TTLL13 (Homo sapiens): relations recorded in Comparative Toxicogenomics Database

TTLL13 is affected by acrylamide [PMID 32763439]; benzo[a]pyrene [PMID 27901495].